dihydrocoumarin hydrolase
EC 3.1.1.35
Class: Hydrolases > Acting on ester bonds > Carboxylic-ester hydrolases
Systematic name: dihydrocoumarin lactonohydrolase

## Reaction
  dihydrocoumarin + H2O = melilotate

## Reactions in KEGG
  Dihydrocoumarin + H2O <=> 3-(2-Hydroxyphenyl)propanoate (R03692)

## Substrates
  dihydrocoumarin; H2O

## Products
  melilotate

## Pathways
  Polycyclic aromatic hydrocarbon degradation (map00624)
  Biosynthesis of various plant secondary metabolites (map00999)
  Microbial metabolism in diverse environments (map01120)

## Comment
  Also hydrolyses some other benzenoid 1,4-lactones.

## History
  EC 3.1.1.35 created 1972

## References
  KOSUGE T and CONN EE. The metabolism of aromatic compounds in higher plants. V. Purification and properties of dihydrocoumarin hydrolase of Melilotus alba. J Biol Chem 237:1653-6 (1962) PMID:14458747
